EC 1.3.1.89: tRNA-dihydrouridine47 synthase [NAD(P)+] (BRENDA)
Reaction: 5,6-dihydrouracil47 in tRNA + NAD(P)+ = uracil47 in tRNA + NAD(P)H + H+
Class: Oxidoreductases > Acting on the CH-CH group of donors > With NAD+ or NADP+ as acceptor
Synonyms: Dus3p, tRNA-dihydrouridine synthase 3

Xing, F.; Hiley, S.L.; Hughes, T.R.; Phizicky, E.M. The specificities of four yeast dihydrouridine synthases for cytoplasmic tRNAs (2004), J. Biol. Chem., 279, 17850-17860.
Organisms: Saccharomyces cerevisiae
Protein: DUS3 (Q06053)
Natural substrates and products: uracil47 in tRNA + NAD(P)H + H+ -> 5,6-dihydrouracil20 in tRNA + NAD(P)+ (the enzyme specifically modifies uracil47 in tRNA, e.g. tRNATyr)
Substrates and products: uracil47 in tRNA + NAD(P)H + H+ -> 5,6-dihydrouracil47 in tRNA + NAD(P)+ (e.g. tRNATyr)
Function: physiological function (formation of dihydrouridine in yeast cytoplasmic tRNAs is carried out by a family of four dihydrouridine synthases (Dus1p, Dus2p, Dus3p, and Dus4p), each acting at specific positions in tRNAs. Dus1p modifies U16 and U17, Dus2p modifies U20, Dus3p modifies U47, and Dus4p modifies U20a and U20b. These four proteins are responsible for all dihydrouridine modification of cytoplasmic tRNAs in yeast)
Names used: Dus3p; tRNA-dihydrouridine synthase 3